isoxicam
Homo sapiens, Comparative Toxicogenomics Database, MeSH C013580

Effects on cell and tissue processes:
- isoxicam results in decreased leukocyte chemotaxis, in Neutrophils (PMID 3620270)
- isoxicam results in decreased leukocyte chemotaxis, in Monocytes (PMID 3620270)
